PI3K-AKT signaling pathway was involved in NFPA
Multiomics-Based Signaling Pathway Network Alterations in Human Non-functional Pituitary Adenomas. Ying Long, et al. Front Endocrinol (Lausanne). 2019;10:835. PMC6928143, F3

PI3K-AKT signaling pathway was involved in NFPA. This pathway was derived from the IPA analysis results of multi-omics, and then it was modified and verified according to the PTMScan results of NFPAs compared to controls. The red color means upregulation of a molecule in NFPAs, and the green color means downregulation of a molecule in NFPAs. The gradient color degree means slightly different expression tendency of that molecule.

Text mining of the figure suggests these Homo sapiens genes: GRB2, ILK, PTEN, PPIA, CDC37, BAD, TSC2, RHEB, NANOG, MTOR, EIF4E
